SynGO synapse annotation of Stx1a
GO-CAM causal activity model. Organism: Rattus norvegicus.
Rationale: Figures 3A,B,D,E: Presynaptically, the highest density of syntaxin-1 immunoreactivity in the presynaptic compartment was located at the plasma membrane of the AZ. Many gold particles were also observed attached to presynaptic vesicles. Figure 5 shows quantification of immune-gold particles at presynapse. 19/6/2018 Pim - Based on the known transmembrane topology of the protein, the "integral component of ... membrane" term was chosen.. Experimental description: M&M: Electron micrographs from RATS (n = 3) were obtained from asymmetric synapses (Schaffer collateral synapses) from the middle layer of stratum radiatum of the CA1 region of the hippocampus.

Annotated activities:
1. activity of Stx1a [electron microscopy, immunodetection assay: PMID 26903802]
   occurs in: presynaptic active zone membrane (part of Schaffer collateral - CA1 synapse) [PMID 26903802]

Gene products: Stx1a